The Reagent-mediated Membrane Protein Extraction/Renaturation (RMPER) Family (TC 8.D.6)
============================================================

Transporter Classification Database family. Class 8: Accessory Factors Involved in Transport; subclass 8.D: .

8.B.6. The Reagent-mediated Membrane Protein Extraction/Renaturation (RMPER) Family

Reproducible techniques for the fractionation of proteins prior to two-dimensional gel electrophoresis are essential for increasing the number of unique proteins that can be identified and assayed following biological experimentation. A simple and robust technique for separating hydrophilic cytoplasmic proteins from hydrophobic membrane-associated proteins uses differential solubility in a progressive series of extraction buffers, each containing more potent solubilizing surfactants, chaotropes and detergents. This 'sequential extraction' procedure is based on protein solubility in Tris buffer for the initial removal of highly soluble proteins, whereas proteins from the insoluble pellet are then extracted in buffers containing urea and CHAPS. The final step of the procedure uses detergents or thiourea and amidosulfobetaine-14 (ASB-14) to solubilize CHAPS-insoluble proteins. This procedure has been optimized for the analysis of outer membrane porins from Gram negative bacteria as well as the separation of plasma membrane proteins from mammalian cells (Cordwell 2008).

Common denaturing agents such as chaotropes usually do not act on helical membrane proteins, and ionic detergents are often denaturants. Refolding a membrane protein is relatively straightforward for transmembrane β-barrel proteins but more challenging for α-helical membrane proteins. Additional complexities emerge in multidomain membrane proteins. Roman and González Flecha 2014 described efforts to understand the folding mechanism of membrane proteins that have been reversibly refolded allowing both thermodynamic and kinetic analysis. This information is discussed in the context of paradigms in the protein folding field.

β-Barrel membrane proteins are transported in unfolded form to an outer membrane into which they fold and insert (see TC# 1.B.33). Model systems have been established to investigate the mechanisms of insertion and folding of these proteins into detergent micelles, lipid bilayers and even synthetic amphipathic polymers (Kleinschmidt 2015). Insertion into lipid membranes is initiated from unfolded forms that do not display residual β-sheet secondary structure. These studies allow the investigation of membrane protein folding and insertion. Folding of β-barrel membrane proteins into lipid bilayers has been monitored from unfolded forms by dilution of chaotropic denaturants that keep the protein unfolded as well as from unfolded forms present in complexes with cellular molecular chaperones. Kleinschmidt 2015 provides an overview of the principles and mechanisms observed for the folding of β-barrel transmembrane proteins into lipid bilayers, the importance of lipid-protein interactions and the functions of molecular chaperones and folding assistants.

Surfactants are surface-active materials that interact with membrane proteins and lipids (Guagliardo et al. 2018). Castillo-Sánchez et al. 2021 dissected the complexity of the structure-function relationships of surfactants with lipid-protein complexes and the membrane structures that sustain protein synthesis, secretion, interfacial performance and recycling. They reviewed models and the biophysical techniques employed to study the membranous architecture of surfactants. The structural and functional properties of surfactants are often studied in bulk or under static conditions, although surfactant function is strongly connected with highly dynamic behaviour, sustained by polymorphic structures and lipid-lipid, lipid-protein and protein-protein interactions that reorganize in precise spatio-temporal coordinates (Castillo-Sánchez et al. 2021).